Ortholog: salicylate biosynthesis isochorismate synthase
KEGG ortholog K01851
Symbol: pchA
EC: 5.4.4.2

Reactions catalysed:
- Chorismate <=> Isochorismate (R01717)

Pathways:
- Ubiquinone and other terpenoid-quinone biosynthesis (map00130)
- Biosynthesis of siderophore group nonribosomal peptides (map01053)
- Metabolic pathways (map01100)
- Biosynthesis of secondary metabolites (map01110)

Functional classification:
- Enzymes > 5. Isomerases > 5.4  Intramolecular transferases > 5.4.4  Transferring hydroxy groups > 5.4.4.2  isochorismate synthase

Genes in model organisms:
- Pseudomonas aeruginosa PAO1: pchA

Cross-references:
- COG: COG1169
- GO: 0008909

References:
- Serino L et al. Structural genes for salicylate biosynthesis from chorismate in Pseudomonas aeruginosa. Mol Gen Genet 249:217-28 (1995) PMID:7500944
- Gaille C et al. Isochorismate synthase (PchA), the first and rate-limiting enzyme in salicylate biosynthesis of Pseudomonas aeruginosa. J Biol Chem 278:16893-8 (2003) doi:10.1074/jbc.M212324200
